TANK: innate immunity interactions
Curated in InnateDB. Organism: Homo sapiens.

Complex of 22 interactors (physical association). anti tag coimmunoprecipitation, epithelial cell, embryonic kidney cell line, PMID 21903422
Complex of 3 interactors (physical association). anti tag coimmunoprecipitation, epithelial cell, embryonic kidney cell line, PMID 21903422
Complex of 3 interactors (physical association). anti tag coimmunoprecipitation, kidney cell line, PMID 17468758
Complex of 6 interactors (physical association). anti tag coimmunoprecipitation, epithelial cell, embryonic kidney cell line, PMID 21903422
Complex of 7 interactors (physical association). anti tag coimmunoprecipitation, epithelial cell, embryonic kidney cell line, PMID 21903422
FADD interacts with TANK (physical association). anti bait coimmunoprecipitation, epithelial cell, cervical cancer cell line, PMID 21419663
IKBKB interacts with TANK (physical association). anti tag coimmunoprecipitation, kidney cell line, PMID 12133833
IKBKE interacts with TANK (physical association). anti bait coimmunoprecipitation, kidney cell line, PMID 12133833
IKBKG interacts with TANK (physical association). anti bait coimmunoprecipitation, epithelial cell, cervical cancer cell line, PMID 21419663; affinity chromatography technology, PMID 20484576; affinity chromatography technology, PMID 12133833; affinity chromatography technology, PMID 17468758
IKBKG interacts with TANK (physical association). anti tag coimmunoprecipitation, embryonic kidney cell line, PMID 19854139
IRF3 interacts with TANK (physical association). affinity chromatography technology, PMID 17823124; anti bait coimmunoprecipitation, epithelial cell, cervical cancer cell line, PMID 21419663
IRF3 physically interacts with TANK (physical interaction). anti tag coimmunoprecipitation, kidney cell line, PMID 17327220
IRF7 interacts with TANK (physical association; IRF7 dna). two hybrid, PMID 17823124; affinity chromatography technology, PMID 17823124
MAVS physically interacts with TANK (physical interaction). anti tag coimmunoprecipitation, kidney cell line, PMID 17327220
RIPK1 interacts with TANK (physical association). anti bait coimmunoprecipitation, epithelial cell, cervical cancer cell line, PMID 21419663
TANK interacts with CASP8 (physical association). anti bait coimmunoprecipitation, epithelial cell, cervical cancer cell line, PMID 21419663
TANK interacts with CHUK (physical association). anti bait coimmunoprecipitation, kidney cell line, PMID 12133833; affinity chromatography technology, PMID 12133833
TANK interacts with PLK1 (physical association). affinity chromatography technology, PMID 20484576; coimmunoprecipitation, epithelial cell, embryonic kidney cell line, PMID 21988832; affinity chromatography technology, PMID 21988832
TANK interacts with Tbk1 (physical association). anti tag coimmunoprecipitation, kidney cell line, PMID 18583960; affinity chromatography technology, PMID 10581243
TBK1 interacts with TANK (physical association). anti tag coimmunoprecipitation, PMID 17568778; pull down, PMID 18307994; tandem affinity purification, PMID 14743216; coimmunoprecipitation, epithelial cell, embryonic kidney cell line, PMID 19820708; affinity chromatography technology, PMID 17823124; anti bait coimmunoprecipitation, epithelial cell, cervical cancer cell line, PMID 21419663; affinity chromatography technology, PMID 14743216; affinity chromatography technology, PMID 21903422; affinity chromatography technology, PMID 23007157; affinity chromatography technology, PMID 17568778; affinity chromatography technology, PMID 23286385
TBK1 physically interacts with TANK (physical interaction). anti tag coimmunoprecipitation, kidney cell line, PMID 17327220; pull down, kidney cell line, PMID 18307994; two hybrid, PMID 10581243; two hybrid, PMID 21988832
TICAM1 physically interacts with TANK (physical interaction). anti tag coimmunoprecipitation, kidney cell line, PMID 17327220
TRADD interacts with TANK (physical association). anti bait coimmunoprecipitation, epithelial cell, cervical cancer cell line, PMID 21419663
TRAF3 interacts with TANK (physical association). tandem affinity purification, PMID 14743216; anti tag coimmunoprecipitation, kidney cell line, PMID 17823124; affinity chromatography technology, PMID 17823124; affinity chromatography technology, PMID 14743216; affinity chromatography technology, PMID 21903422; affinity chromatography technology, PMID 22079989
TRAF6 interacts with TANK (physical association). anti tag coimmunoprecipitation, kidney cell line, PMID 19479062